Validation and Selection of New Reference Genes for RT-qPCR Analysis in Pediatric Glioma of Different Grades
Validation and Selection of New Reference Genes for RT-qPCR Analysis in Pediatric Glioma of Different Grades. Beatriz Hernández-Ochoa, et al. Genes (Basel). 2021 Sep;12(9):1335. PMC8468898, F4

Metabolic routes relevant to this study. The genes analyzed in this study are shown in a red box, red arrows indicate genes that showed overexpression, and an asterisk represents those genes that showed an increase in the level of expression regarding the CNS WHO grade of the brain glioma biopsies. The gliomas undergo metabolic remodeling to meet the needs of the highly proliferative cells, which can be summarized as an increase in the expression of some genes involved in glycolysis, such as HK1, PFKM, GAPDH, and LDHAL6A. Besides this, the overexpression of some genes involved in PPP was also demonstrated (G6PD, PGD1, and TKT1), which will probably allow the glioma cells to have a more significant enzymatic activity in this pathway, and thus the cells obtain precursors for nucleotide synthesis and reducing power. Finally, the Krebs cycle and fatty acid synthesis pathways play central roles in cellular metabolism; we also found that the IDH1, SDHB, FASN, ACACA, and ELOVL2 genes were overexpressed, resulting in significant disturbances in the cellular metabolism of gliomas.

Candidate Homo sapiens genes, from OCR of the figure and alias matching: HK1, GAPDH, PKM, G6PD, FASN, ACACA, TKT, ACLY, SCD, CS, FH
